References for The SIAH1 E3 ubiquitin-protein ligase (SIAH1) Family (TC 8.A.133)
============================================================

Cai, G., L. Zhu, X. Chen, K. Sun, C. Liu, G.C. Sen, G.R. Stark, J. Qin, and X. Li. (2018). TRAF4 binds to the juxtamembrane region of EGFR directly and promotes kinase activation. Proc. Natl. Acad. Sci. USA 115: 11531-11536.
Chen, Q., T. Zhang, R. Zeng, K. Zhang, B. Li, Z. Zhu, X. Ma, Y. Zhang, L. Li, J. Zhu, and G. Zhang. (2024). The E3 ligase TRIM7 suppresses the tumorigenesis of gastric cancer by targeting SLC7A11. Sci Rep 14: 6655.
Czechowicz, J.S., C.H. Nagel, M. Voges, M. Spohn, M.M. Eibl, and J. Hauber. (2018). Interaction between the cellular E3 ubiquitin ligase SIAH-1 and the viral immediate-early protein ICP0 enables efficient replication of Herpes Simplex Virus type 2 in vivo. PLoS One 13: e0201880.
Fan, W., K.B. Mar, L. Sari, I.K. Gaszek, Q. Cheng, B.M. Evers, J.M. Shelton, M. Wight-Carter, D.J. Siegwart, M.M. Lin, and J.W. Schoggins. (2021). TRIM7 inhibits enterovirus replication and promotes emergence of a viral variant with increased pathogenicity. Cell 184: 3410-3425.e17.
Germani, A., A. Prabel, S. Mourah, M.P. Podgorniak, A. Di Carlo, R. Ehrlich, S. Gisselbrecht, N. Varin-Blank, F. Calvo, and H. Bruzzoni-Giovanelli. (2003). SIAH-1 interacts with CtIP and promotes its degradation by the proteasome pathway. Oncogene 22: 8845-8851.
Hu, G. and E.R. Fearon. (1999). Siah-1 N-terminal RING domain is required for proteolysis function, and C-terminal sequences regulate oligomerization and binding to target proteins. Mol. Cell Biol. 19: 724-732.
Kim, H., W. Jeong, K. Ahn, C. Ahn, and S. Kang. (2004). Siah-1 interacts with the intracellular region of polycystin-1 and affects its stability via the ubiquitin-proteasome pathway. J Am Soc Nephrol 15: 2042-2049.
Li, J., P. Wang, Z. Xie, S. Wang, S. Cen, M. Li, W. Liu, S. Tang, G. Ye, G. Zheng, H. Su, M. Ma, X. Wu, Y. Wu, and H. Shen. (2019). TRAF4 positively regulates the osteogenic differentiation of mesenchymal stem cells by acting as an E3 ubiquitin ligase to degrade Smurf2. Cell Death Differ 26: 2652-2666.
Liang, X., J. Xiao, X. Li, Y. Liu, Y. Lu, Y. Wen, Z. Li, X. Che, Y. Ma, X. Zhang, Y. Zhang, D. Jian, P. Wang, C. Xuan, G. Yu, L. Li, and H. Zhang. (2022). A C-terminal glutamine recognition mechanism revealed by E3 ligase TRIM7 structures. Nat Chem Biol 18: 1214-1223.
Liu, M., J. Hsu, C. Chan, Z. Li, and Q. Zhou. (2012). The ubiquitin ligase Siah1 controls ELL2 stability and formation of super elongation complexes to modulate gene transcription. Mol. Cell 46: 325-334.
Malz, M., A. Aulmann, J. Samarin, M. Bissinger, T. Longerich, S. Schmitt, P. Schirmacher, and K. Breuhahn. (2012). Nuclear accumulation of seven in absentia homologue-2 supports motility and proliferation of liver cancer cells. Int J Cancer 131: 2016-2026.
Pérez, M., C. García-Limones, I. Zapico, A. Marina, M.L. Schmitz, E. Muñoz, and M.A. Calzado. (2012). Mutual regulation between SIAH2 and DYRK2 controls hypoxic and genotoxic signaling pathways. J Mol. Cell Biol. 4: 316-330.
Rezvanpour, A. and G.S. Shaw. (2009). Unique S100 target protein interactions. Gen Physiol Biophys 28SpecNoFocus: F39-46.
Zhang, M., X. Guan, Z. Dong, C. Yang, C. Xiong, W. Cheng, A. Shang, Y. Liu, X. Guo, B. Zhang, B. Zhang, S. Jin, W. Qi, B.T. Alexandrovna, Y. Jiang, Z. Du, and C. Xu. (2025). Targeting Zfp36 to combat cardiac hypertrophy: Insights into ferroptosis pathways. Clin Transl Med 15: e70247.
Zhang, X., X. Wang, J. Chen, M. Chen, X. Lu, J. Ning, H. Liu, G. Liu, X. Xu, X. Qu, K. Yu, H. Xu, C. Wang, and B. Liu. (2024). Functional analyses of TRAF6 gene in Argopecten scallops. Fish Shellfish Immunol 147: 109443.